Automatic matches of the figure's words to Homo sapiens gene names (unchecked): TSLP, IL33, AHR, IL13RA1, SOCS1, IRS2, IL4, IL25, SOCS3, STUB1, DENND1B

Caption: Newly appreciated modifiers of Th2 inflammation, such as alarmins, environmental factors, and G-protein-coupled receptor pathways, are indicated and discussed further in the text. Question marks indicate that the role of these new players is not completely clear or that they have been reported to have an enhancing or reducing effect on the outcome measure depending on the publication. AKT, protein kinase B; cAMP, cyclic adenosine monophosphate; DENND1B, DENN domain-containing 1B; FIZZ1, found in inflammatory zone 1; GRB10, growth factor receptor bound protein 10; IL, interleukin; IL-13Rα1, interleukin-13 receptor α1; ILC2, type-2 innate lymphoid cells; IRS-2, insulin receptor substrate 2; mTORC, mammalian target of rapamycin complex; PI3-K, phosphoinositide 3-kinase; SNP, single nucleotide polymorphism; SOCS, suppressor of cytokine signaling; STAT6, signal transducer and activator of transcription 6; STUB1, STIPI homology and U-box-containing protein 1; TAS2R, taste 2 receptor; TGF-β, transforming growth factor-β; TH2, T helper type-2; TSLP, thymic stromal lymphopoietin; YKL-40, chitinase-3-like protein 1.
Paper: New perspectives on the regulation of type II inflammation in asthma. Mireya Becerra-Díaz, et al. F1000Res. 2017;6:1014. PMC5497827, F1
Pathway figure: Summary of the canonical Th2 pathway and “new spins” on the pathways that lead to allergic inflammation
